citrate dehydrogenase (Isocitrate dehydrogenase [NADP], icd, UniProt P08200)

Organism: Escherichia coli K-12
EC: 1.1.1.42
Copies in the complex: 2

Reactions catalysed
D-threo-Isocitric acid + NADP => Carbon dioxide + NADPH + Oxoglutaric acid

Function
Involved in magnesium ion binding. Isocitrate + NADP(+) = 2-oxoglutarate + CO(2) + NADPH.